Reaction: Methanol + Phenazine ethosulfate <-> Formaldehyde + 5,10-Dihydro-5-methylphenazine ethosulfate (SABIO-RK)

Methylacidiphilum fumariolicum: methanol dehydrogenase (cytochrome c) (EC 1.1.2.7), xoxF (I0JWN7). Source: Impact of the lanthanide contraction on the activity of a lanthanide-dependent methanol dehydrogenase - a kinetic and DFT study (PMID 30020281).
  Phenazine ethosulfate + Methanol => 5,10-Dihydro-5-methylphenazine ethosulfate + Formaldehyde; cofactor Eu3+, PQQ; rate law Michaelis-Menten; pH 7.2, 45 °C; concentration(Eu3+) 2e-05 M, kcat/Km(Methanol) 5e+04 M^-1 s^-1, concentration(Methanol) 0 to 0.05 M, concentration(unknown compound) 2e-07 M, concentration(Phenazine ethosulfate) 0.001 M, Km(Methanol) 9.1e-07 ± 2.4e-07 M, Vmax 7.167e-07 ± 3.333e-08 mol s^-1 g^-1
  Phenazine ethosulfate + Methanol => 5,10-Dihydro-5-methylphenazine ethosulfate + Formaldehyde; cofactor Eu3+, Lu3+, PQQ; rate law Michaelis-Menten; pH 7.2, 45 °C; concentration(Methanol) 0 to 0.05 M, kcat/Km(Methanol) 2.6e+04 M^-1 s^-1, concentration(Lu3+) 2e-05 M, Km(Methanol) 8.2e-07 ± 3.9e-07 M, concentration(Phenazine ethosulfate) 0.001 M, concentration(unknown compound) 2e-07 M, Vmax 3.333e-07 ± 3.333e-08 mol s^-1 g^-1
  Phenazine ethosulfate + Methanol => Formaldehyde + 5,10-Dihydro-5-methylphenazine ethosulfate; cofactor PQQ, Eu3+, La3+; rate law Michaelis-Menten; pH 7.2, 45 °C; concentration(La3+) 2e-05 M, concentration(Phenazine ethosulfate) 0.001 M, concentration(Methanol) 0 to 0.05 M, Vmax 2.517e-06 ± 8.333e-08 mol s^-1 g^-1, Km(Methanol) 1.3e-06 ± 2.1e-07 M, concentration(unknown compound) 2e-07 M, kcat/Km(Methanol) 1.23e+05 M^-1 s^-1
  Phenazine ethosulfate + Methanol => 5,10-Dihydro-5-methylphenazine ethosulfate + Formaldehyde; cofactor La3+, PQQ, Eu3+
  Methanol + Phenazine ethosulfate => Formaldehyde + 5,10-Dihydro-5-methylphenazine ethosulfate; cofactor PQQ, Eu3+, Pr3+
  Phenazine ethosulfate + Methanol => Formaldehyde + 5,10-Dihydro-5-methylphenazine ethosulfate; cofactor Nd3+, Eu3+, PQQ
  Phenazine ethosulfate + Methanol => Formaldehyde + 5,10-Dihydro-5-methylphenazine ethosulfate; cofactor PQQ, Eu3+
Methylophilus methylotrophus: methanol dehydrogenase (cytochrome c) (EC 1.1.2.7), P38539, moxI (P38540), P38539. Source: Effects of multiple ligand binding on kinetic isotope effects in PQQ-dependent methanol dehydrogenase (PMID 12667088).
  Phenazine ethosulfate + Methanol => 5,10-Dihydro-5-methylphenazine ethosulfate + Formaldehyde; activated by Ammonium sulfate; pH 9, 20 °C; concentration(Ammonium sulfate) 0 to 0.16 M, Activation constant(Ammonium sulfate) 0.0042 ± 0.0015 M, concentration(Phenazine ethosulfate) 0.001 M, concentration(Methanol) 0.01 M, concentration(unknown compound) 2e-08 M
  Methanol + Phenazine ethosulfate => 5,10-Dihydro-5-methylphenazine ethosulfate + Formaldehyde; activated by Ammonium sulfate; pH 9, 30 °C; concentration(Phenazine ethosulfate) 0.001 M, Activation constant(Ammonium sulfate) 0.0113 ± 0.002 M, concentration(Ammonium sulfate) 0 to 0.16 M, concentration(unknown compound) 2e-08 M, concentration(Methanol) 0.01 M
  Phenazine ethosulfate + Methanol => Formaldehyde + 5,10-Dihydro-5-methylphenazine ethosulfate
  Phenazine ethosulfate + Methanol => Formaldehyde + 5,10-Dihydro-5-methylphenazine ethosulfate; activated by Ammonium sulfate; pH 9, 5 °C; rate const. 2.88 s^-1, concentration(Phenazine ethosulfate) 0.001 M, concentration(Ammonium sulfate) 0.001 M, concentration(unknown compound) 4e-06 M, kcat 0.68 s^-1
  Methanol + Phenazine ethosulfate => Formaldehyde + 5,10-Dihydro-5-methylphenazine ethosulfate; activated by Ammonium sulfate; pH 9, 25 °C; concentration(unknown compound) 4e-06 M, rate const. 16.5 s^-1, concentration(Ammonium sulfate) 0.001 M, kcat 1.7 s^-1, concentration(Phenazine ethosulfate) 0.001 M
  Methanol + Phenazine ethosulfate => Formaldehyde + 5,10-Dihydro-5-methylphenazine ethosulfate; activated by Ammonium sulfate; pH 9, 41 °C; kcat 3.5 s^-1, concentration(Phenazine ethosulfate) 0.001 M, concentration(unknown compound) 4e-06 M, rate const. 60.07 s^-1, concentration(Ammonium sulfate) 0.001 M
  Phenazine ethosulfate + Methanol => 5,10-Dihydro-5-methylphenazine ethosulfate + Formaldehyde; activated by Ammonium sulfate; pH 9, 25 °C; concentration(Phenazine ethosulfate) 0.001 M, rate const. 14 s^-1, concentration(Ammonium sulfate) 0.002 M, concentration(unknown compound) 4e-06 M, kcat 3 s^-1
  Phenazine ethosulfate + Methanol => 5,10-Dihydro-5-methylphenazine ethosulfate + Formaldehyde; activated by Ammonium sulfate; pH 9, 5 °C; kcat 1.49 s^-1, concentration(unknown compound) 4e-06 M, concentration(Ammonium sulfate) 0.004 M, concentration(Phenazine ethosulfate) 0.001 M, rate const. 2.64 s^-1
  Methanol + Phenazine ethosulfate => 5,10-Dihydro-5-methylphenazine ethosulfate + Formaldehyde; activated by Ammonium sulfate; pH 9, 41 °C; concentration(unknown compound) 4e-06 M, kcat 7.22 s^-1, concentration(Phenazine ethosulfate) 0.001 M, rate const. 44.63 s^-1, concentration(Ammonium sulfate) 0.004 M
  Phenazine ethosulfate + Methanol => 5,10-Dihydro-5-methylphenazine ethosulfate + Formaldehyde; activated by Ammonium sulfate; pH 9, 5 °C; rate const. 2.18 s^-1, concentration(unknown compound) 4e-06 M, kcat 2.1 s^-1, concentration(Phenazine ethosulfate) 0.001 M, concentration(Ammonium sulfate) 0.02 M
  Methanol + Phenazine ethosulfate => 5,10-Dihydro-5-methylphenazine ethosulfate + Formaldehyde; activated by Ammonium sulfate; pH 9, 25 °C; concentration(Ammonium sulfate) 0.02 M, concentration(Phenazine ethosulfate) 0.001 M, kcat 6.83 s^-1, rate const. 7.8 s^-1, concentration(unknown compound) 4e-06 M
  Phenazine ethosulfate + Methanol => Formaldehyde + 5,10-Dihydro-5-methylphenazine ethosulfate; activated by Ammonium sulfate; rate law Michaelis-Menten; pH 9, 5 °C; concentration(Phenazine ethosulfate) 0.001 M, concentration(Ammonium sulfate) 0.004 M, Km(Methanol) 0.0012 ± 0.00014 M, concentration(unknown compound) 2e-08 M, concentration(Methanol) 0 to 0.08 M, kcat 1.51 ± 0.04 s^-1
  Phenazine ethosulfate + Methanol => 5,10-Dihydro-5-methylphenazine ethosulfate + Formaldehyde; activated by Ammonium sulfate; rate law Michaelis-Menten; pH 9, 5 °C; kcat 2.53 ± 0.06 s^-1, concentration(Methanol) 0 to 0.08 M, concentration(Phenazine ethosulfate) 0.001 M, concentration(unknown compound) 2e-08 M, concentration(Ammonium sulfate) 0.02 M, Km(Methanol) 0.0012 ± 0.00011 M
  Phenazine ethosulfate + Methanol => Formaldehyde + 5,10-Dihydro-5-methylphenazine ethosulfate; activated by Ammonium sulfate; rate law Michaelis-Menten; pH 9, 40 °C; concentration(unknown compound) 2e-08 M, concentration(Phenazine ethosulfate) 0.001 M, concentration(Ammonium sulfate) 0.15 M, Km(Methanol) 0.0014 ± 0.00017 M, kcat 18.65 ± 0.6 s^-1, concentration(Methanol) 0 to 0.08 M
  Phenazine ethosulfate + Methanol => Formaldehyde + 5,10-Dihydro-5-methylphenazine ethosulfate; activated by Ammonium sulfate; rate law Michaelis-Menten; pH 9, 5 °C; concentration(Ammonium sulfate) 0.004 M, Km(Methanol) 0.0012 ± 0.00058 M, kcat 0.36 ± 0.04 s^-1, concentration(Phenazine ethosulfate) 0.001 M, concentration(Methanol) 0 to 0.08 M, concentration(unknown compound) 2e-08 M
  Phenazine ethosulfate + Methanol => 5,10-Dihydro-5-methylphenazine ethosulfate + Formaldehyde; activated by Ammonium sulfate; rate law Michaelis-Menten; pH 9, 5 °C; concentration(unknown compound) 2e-08 M, kcat 1.11 ± 0.06 s^-1, concentration(Phenazine ethosulfate) 0.001 M, concentration(Methanol) 0 to 0.08 M, concentration(Ammonium sulfate) 0.02 M, Km(Methanol) 0.0014 ± 0.0003 M
  Methanol + Phenazine ethosulfate => Formaldehyde + 5,10-Dihydro-5-methylphenazine ethosulfate; activated by Ammonium sulfate; rate law Michaelis-Menten; pH 9, 40 °C; concentration(Phenazine ethosulfate) 0.001 M, concentration(unknown compound) 2e-08 M, concentration(Methanol) 0 to 0.08 M, Km(Methanol) 0.0015 ± 0.0002 M, concentration(Ammonium sulfate) 0.15 M, kcat 8.01 ± 0.26 s^-1
  Methanol + Phenazine ethosulfate => 5,10-Dihydro-5-methylphenazine ethosulfate + Formaldehyde; activated by Ammonium sulfate; inhibited by Cyanide; rate law Competitive inhibition; pH 9, 25 °C; Ki(Cyanide) 0.000211 ± 0.00015 M, concentration(Cyanide) 0 to 0.006 M, concentration(unknown compound) 2e-08 M, concentration(Phenazine ethosulfate) 0.001 M, concentration(Ammonium sulfate) 0.004 M
  Phenazine ethosulfate + Methanol => Formaldehyde + 5,10-Dihydro-5-methylphenazine ethosulfate; activated by Ammonium sulfate; inhibited by Cyanide; rate law Competitive inhibition; pH 9, 25 °C; concentration(Cyanide) 0.006 M, concentration(unknown compound) 2e-08 M, concentration(Ammonium sulfate) 0.004 M, Ki(Phenazine ethosulfate) 8.1e-05 ± 1.9e-05 M, concentration(Phenazine ethosulfate) 0 to 0.001 M
Methylophilus methylotrophus: methanol dehydrogenase (cytochrome c) (EC 1.1.2.7), P38539, moxI (P38540), moxI (P38540). Source: Effects of multiple ligand binding on kinetic isotope effects in PQQ-dependent methanol dehydrogenase (PMID 12667088).
  Methanol + Phenazine ethosulfate => Formaldehyde + 5,10-Dihydro-5-methylphenazine ethosulfate; activated by Ammonium sulfate; pH 9, 5 °C; concentration(Methanol) 0.01 M, concentration(unknown compound) 2e-08 M, Activation constant(Ammonium sulfate) 0.0127 ± 0.0051 M, concentration(Phenazine ethosulfate) 0.001 M, concentration(Ammonium sulfate) 0 to 0.2 M, Ki(Ammonium sulfate) 0.1227 ± 0.0625 M
  Methanol + Phenazine ethosulfate => 5,10-Dihydro-5-methylphenazine ethosulfate + Formaldehyde; activated by Ammonium sulfate; pH 9, 10 °C; concentration(Ammonium sulfate) 0 to 0.16 M, concentration(Methanol) 0.01 M, concentration(unknown compound) 2e-08 M, concentration(Phenazine ethosulfate) 0.001 M, Activation constant(Ammonium sulfate) 0.0117 ± 0.0017 M
  Methanol + Phenazine ethosulfate => 5,10-Dihydro-5-methylphenazine ethosulfate + Formaldehyde; activated by Ammonium sulfate; pH 9, 40 °C; concentration(unknown compound) 2e-08 M, concentration(Ammonium sulfate) 0 to 0.2 M, concentration(Phenazine ethosulfate) 0.001 M, concentration(Methanol) 0.01 M, Activation constant(Ammonium sulfate) 0.0085 ± 0.0011 M
  Methanol + Phenazine ethosulfate => Formaldehyde + 5,10-Dihydro-5-methylphenazine ethosulfate; activated by Ammonium sulfate; pH 9, 25 °C; concentration(unknown compound) 4e-06 M, kcat 4.4 s^-1, concentration(Ammonium sulfate) 0.004 M, rate const. 13.89 s^-1, concentration(Phenazine ethosulfate) 0.001 M
  Methanol + Phenazine ethosulfate => Formaldehyde + 5,10-Dihydro-5-methylphenazine ethosulfate; activated by Ammonium sulfate; pH 9, 41 °C; concentration(Ammonium sulfate) 0.02 M, concentration(Phenazine ethosulfate) 0.001 M, rate const. 27.38 s^-1, kcat 14.5 s^-1, concentration(unknown compound) 4e-06 M
  Phenazine ethosulfate + Methanol => Formaldehyde + 5,10-Dihydro-5-methylphenazine ethosulfate; activated by Ammonium sulfate; rate law Michaelis-Menten; pH 9, 30 °C; concentration(Phenazine ethosulfate) 0.001 M, concentration(unknown compound) 2e-08 M, concentration(Methanol) 0 to 0.08 M, Km(Methanol) 0.00093 ± 9e-05 M, kcat 4.91 ± 0.12 s^-1, concentration(Ammonium sulfate) 0.004 M
  Methanol + Phenazine ethosulfate => Formaldehyde + 5,10-Dihydro-5-methylphenazine ethosulfate; activated by Ammonium sulfate; rate law Michaelis-Menten; pH 9, 40 °C; Km(Methanol) 0.0011 ± 0.00012 M, concentration(Phenazine ethosulfate) 0.001 M, concentration(Methanol) 0 to 0.08 M, concentration(unknown compound) 2e-08 M, kcat 7.7 ± 0.19 s^-1, concentration(Ammonium sulfate) 0.004 M
  Methanol + Phenazine ethosulfate => Formaldehyde + 5,10-Dihydro-5-methylphenazine ethosulfate; activated by Ammonium sulfate; rate law Michaelis-Menten; pH 9, 40 °C; concentration(unknown compound) 2e-08 M, concentration(Ammonium sulfate) 0.02 M, concentration(Phenazine ethosulfate) 0.001 M, kcat 17.44 ± 0.57 s^-1, concentration(Methanol) 0 to 0.08 M, Km(Methanol) 0.0011 ± 0.00015 M
  Methanol + Phenazine ethosulfate => 5,10-Dihydro-5-methylphenazine ethosulfate + Formaldehyde; activated by Ammonium sulfate; rate law Michaelis-Menten; pH 9, 5 °C; concentration(Methanol) 0 to 0.08 M, concentration(unknown compound) 2e-08 M, concentration(Phenazine ethosulfate) 0.001 M, kcat 1.97 ± 0.06 s^-1, Km(Methanol) 0.001 ± 0.00013 M, concentration(Ammonium sulfate) 0.15 M
  Methanol + Phenazine ethosulfate => 5,10-Dihydro-5-methylphenazine ethosulfate + Formaldehyde; activated by Ammonium sulfate; rate law Michaelis-Menten; pH 9, 30 °C; concentration(Methanol) 0 to 0.08 M, concentration(unknown compound) 2e-08 M, concentration(Ammonium sulfate) 0.004 M, concentration(Phenazine ethosulfate) 0.001 M, Km(Methanol) 0.0011 ± 0.00027 M, kcat 0.99 ± 0.05 s^-1
  Methanol + Phenazine ethosulfate => Formaldehyde + 5,10-Dihydro-5-methylphenazine ethosulfate; activated by Ammonium sulfate; rate law Michaelis-Menten; pH 9, 40 °C; Km(Methanol) 0.0011 ± 0.00038 M, concentration(unknown compound) 2e-08 M, concentration(Ammonium sulfate) 0.004 M, kcat 1.23 ± 0.09 s^-1, concentration(Phenazine ethosulfate) 0.001 M, concentration(Methanol) 0 to 0.08 M
  Methanol + Phenazine ethosulfate => Formaldehyde + 5,10-Dihydro-5-methylphenazine ethosulfate; activated by Ammonium sulfate; rate law Michaelis-Menten; pH 9, 40 °C; concentration(Phenazine ethosulfate) 0.001 M, Km(Methanol) 0.0011 ± 0.00012 M, kcat 7.41 ± 0.18 s^-1, concentration(Ammonium sulfate) 0.02 M, concentration(unknown compound) 2e-08 M, concentration(Methanol) 0 to 0.08 M
  Phenazine ethosulfate + Methanol => 5,10-Dihydro-5-methylphenazine ethosulfate + Formaldehyde; activated by Ammonium sulfate; rate law Michaelis-Menten; pH 9, 5 °C; concentration(Ammonium sulfate) 0.15 M, concentration(Phenazine ethosulfate) 0.001 M, kcat 1.12 ± 0.04 s^-1, concentration(unknown compound) 2e-08 M, concentration(Methanol) 0 to 0.08 M, Km(Methanol) 0.0015 ± 0.0002 M